Reaction: H2O + Torvoside A <-> Unknown + D-Glucose (SABIO-RK)

Oryza sativa: beta-glucosidase (EC 3.2.1.21), BGLU7 (Q75I93). Source: Beta-glucosidase, exo-beta-glucanase and pyridoxine transglucosylase activities of rice BGlu1 (PMID 14692878).
  Torvoside A + H2O => Unknown + D-Glucose; rate law Michaelis-Menten; recombinant; pH 5, 30 °C; Km(Torvoside A) 0.00099 ± 0.00011 M, kcat 0.67 ± 0.05 s^-1, kcat/Km(Torvoside A) 680 ± 20 M^-1 s^-1